MNXR167962: reaction in the MetaNetX namespace

Reaction: 1-hexadecanoyl-sn-glycero-3-phosphocholine + H(+) + acetate = 1-hexadecanoyl-2-acetyl-sn-glycero-3-phosphocholine + H2O
Mass and charge balanced.
Compounds:
- 1-hexadecanoyl-sn-glycero-3-phosphocholine (MNXM1107742; chebi:72998), C24H50NO7P, charge 0, SMILES CCCCCCCCCCCCCCCC(=O)OC[C@@H](O)COP(=O)([O-])OCC[N+](C)(C)C
- H(+) (MNXM1; mnx:PROTON), H, charge 1, SMILES [H+]
- acetate (MNXM26; chebi:30089), C2H3O2, charge -1, SMILES CC(=O)[O-]
- 1-hexadecanoyl-2-acetyl-sn-glycero-3-phosphocholine (MNXM12588; chebi:75219), C26H52NO8P, charge 0, SMILES CCCCCCCCCCCCCCCC(=O)OC[C@H](COP(=O)([O-])OCC[N+](C)(C)C)OC(C)=O
- H2O (WATER; mnx:WATER), H2O, charge 0, SMILES [H]O[H]

The same reaction in each source database:
- Rhea 41203: 1-hexadecanoyl-2-acetyl-sn-glycero-3-phosphocholine + H2O = 1-hexadecanoyl-sn-glycero-3-phosphocholine + acetate + H(+)
